Relations of Homo sapiens ABI2 in PhosphoSitePlus, through Pathway Commons

ABI2 has its phosphorylation controlled by PIM1 [PMID 19917258, 20071362, 20886841, 21413766, 21712546, 21983960 and 14 more].